Pathway figure: ITAM-like-bearing CTLRs within the Dectin-1 cluster
Paper: C-Type Lectin-Like Receptors of the Dectin-1 Cluster: Ligands and Signaling Pathways. Anthony Plato, et al. Int Rev Immunol. 2013 Apr;32(2):134-156. PMC3634610, F3
Automatic matches of the figure's words to Homo sapiens gene names (unchecked): CLEC9A, SYK, PLCG2, TNF
Automatic matches of the figure's words to Mus musculus gene names (unchecked): Clec9a, Syk, Plcg2, Tnf

Caption: ITAM-like-bearing CTLRs within the Dectin-1 cluster. As well as Dectin-1, there are two additional receptors that contain ITAM-like motifs. These receptors share Syk as a primary downstream signaling kinase; however, the lack of a tri-acidic in CLEC-9A and the presence of an isoleucine prevent the endocytic and activation functions of this receptor. CLEC-2 utilises its tri-acidic motif to complement activation through Syk resulting in adhesion and clot formation in platelets. Dashed arrows represent a pathway that has yet to be fully defined.
